Adck5 (MGI:MGI:2679274)
Organism: Mus musculus
Type: Gene Ontology causal activity model

Annotated activities:
- Adck5 has no recorded molecular function [GO_REF:0000015]
- Adck5 has no recorded biological process [GO_REF:0000015]
Other statements:
- Adck5 (located in mitochondrion) [PMID 18614015]